Spindle
Organism: Homo sapiens
Source: UniProt location, location

Members (207):
ACOT13, AFG2A, AFG2B, AGBL5, ANAPC5, ANAPC7, ANKRD53, ANXA11, ARHGEF2, ARL2BP, ARL3, ARL8A, ARL8B, ASPM, ATAT1, AURKB, AURKC, BCL2L10, BIRC5, CALM1, CALM2, CALM3, CAPN6, CCAR2, CCDC117, CCDC57, CCDC66, CCDC69, CCSAP, CDC14A, CDC16, CDC27, CDC42, CDCA8, CDK1, CENPE, CENPF, CENPV, CEP162, CEP170, CEP295, CEP350, CHAMP1, CIAO2B, CKAP2, CKAP5, CLASP1, CLASP2, CLTA, CLTC
CRMP1, CSNK1A1, CSNK1D, CSPP1, CUL3, CYLD, DAPK3, DCDC1, DCTN1, DCTN3, DCUN1D5, DIAPH1, DIDO1, DLGAP5, DYNLT1, ECT2, EFHC1, EML2, EML3, EML4, ENKD1, ERCC2, EVI5, FAM83D, FBXO5, FIRRM, FLCN, HASPIN, HAUS1, HAUS2, HAUS3, HAUS4, HAUS5, HAUS6, HAUS7, HAUS8, HECW2, HEPACAM2, HMMR, HNRNPU, HSPA2, HSPB1, INCENP, INO80, INVS, JTB, KATNA1, KATNAL1, KATNAL2, KATNB1
KBTBD8, KIF14, KIF15, KIF16B, KIF20A, KIF20B, KIF23, KIF2A, KIF2B, KIF4A, KIFC1, KLHL21, KLHL22, KLHL42, KNTC1, LATS1, LEMD2, LIMK2, LSM14A, LUZP1, MAD1L1, MAD2L1BP, MAD2L2, MAK, MAP1S, MAP7D1, MAP7D3, MAP9, MAPK1, MAPK15, MAPRE1, MICAL3, MID1, MMS19, MZT1, MZT2A, MZT2B, NDE1, NDEL1, NEDD9, NME7, NR3C1, NSUN2, NUDC, NUP85, NUSAP1, PAFAH1B1, PARP4, PIN4, PKHD1
PKP4, PLEKHG6, PLK1, PRPF19, PSRC1, PTP4A1, RAB11FIP4, RAB24, RACGAP1, RANGAP1, RASSF1, RCC2, RGS14, RIF1, RMDN1, RMDN2, RMDN3, RPS3, SAC3D1, SBDS, SEPTIN12, SEPTIN2, SEPTIN6, SEPTIN7, SHCBP1, SHCBP1L, SIRT2, SKA1, SKA2, SKA3, SNCG, SPAG5, SPAG8, SPAST, SPECC1L, SPICE1, SPOUT1, STX1B, TACC3, TBCK, TERF1, TPPP, TPR, TPX2, TRAPPC14, TRIM75, TTC23L, TTC28, TTLL12, TUBB8
TUBG1, UNC119, VPS4A, WDR73, WNK1, ZNF207, ZW10